Reaction: 4-methylsulfanyl-2-oxobutanoate + L-glutamine = L-methionine + L-glutamate
Not balanced or not checked.
Compounds:
- 4-methylsulfanyl-2-oxobutanoate (MNXM276; chebi:16723), C5H7O3S, charge -1, SMILES CSCCC(=O)C(=O)[O-]
- L-glutamine (MNXM37; chebi:58359), C5H10N2O3, charge 0, SMILES NC(=O)CC[C@H]([NH3+])C(=O)[O-]
- L-methionine (MNXM738804; chebi:57844), C5H11NO2S, charge 0, SMILES CSCC[C@H]([NH3+])C(=O)[O-]
- L-glutamate (MNXM741173; chebi:29985), C5H8NO4, charge -1, SMILES [NH3+][C@@H](CCC(=O)[O-])C(=O)[O-]

The same reaction in each source database:
- BiGG: L-Glutamate + L-Methionine = L-Glutamine + H+ + 2-keto-4-methylthiobutyrate
- BiGG: L-Glutamate + L-Methionine = L-Glutamine + 2 H+ + 2-keto-4-methylthiobutyrate
- ModelSEED: L-Glutamine + 2 H+ + 4-methylthio 2-oxobutyrate = L-Glutamate + L-Methionine
- VMH: 2 h + L-glutamine + 2-keto-4-methylthiobutyrate => L-glutamate + L-methionine

Names: 2-keto-4-methylthiobutyrate transamination; UNK2; 2-keto-4-methylthiobutyratetransamination

Source identifiers: BiGG UNK2, BiGG UNK2_cho, ModelSEED rxn10944, VMH UNK2
MetaNetX MNXR105128
